A drug

Properties:
Formula: C26H29Cl2N5O3
Exact mass: 529.1647
Mol weight: 530.44

Efficacy:
Antineoplastic, Tyrosine kinase inhibitor

Targets:
ABL1
SRC

Pathways of the targets:
ErbB signaling pathway (hsa04012)
Pathways in cancer (hsa05200)
Chronic myeloid leukemia (hsa05220)

Metabolism:
Enzyme: CYP3A4

Class:
Antineoplastic
DG01918  Tyrosine kinase inhibitor
DG03161  BCR-ABL inhibitor
Metabolizing enzyme substrate
DG01633  CYP3A/CYP3A4 substrate
DG02913  CYP3A4 substrate

Name of this drug: Bosutinib (USAN)
KEGG drug D03252

Classification:
Anatomical Therapeutic Chemical (ATC) classification > L ANTINEOPLASTIC AND IMMUNOMODULATING AGENTS > L01 ANTINEOPLASTIC AGENTS > L01E PROTEIN KINASE INHIBITORS > L01EA BCR-ABL tyrosine kinase inhibitors > L01EA04 Bosutinib
Drug groups > Antineoplastic > DG01918  Tyrosine kinase inhibitor > DG03161  BCR-ABL inhibitor > DG00718  Bosutinib
Drug groups > Metabolizing enzyme substrate > DG01633  CYP3A/CYP3A4 substrate > DG02913  CYP3A4 substrate > DG00718  Bosutinib
Target-based classification of drugs > Protein kinases > Non-receptor tyrosine kinases > SRC family > SRC
Target-based classification of drugs > Protein kinases > Non-receptor tyrosine kinases > ABL family > ABL1
Drug metabolizing enzymes and transporters [br08309.html] > Drug metabolizing enzymes

Comment:
ATC code: L01EA04
Chemical structure group: DG00718
Product (DG00718): D09728<JP/US>

Cross-references:
CAS: 380843-75-4
PubChem: 17397405
PDB-CCD: DB8[PDBj]
LigandBox: D03252
NIKKAJI: J1.678.415J
